Data on one enzyme class from the literature (BRENDA) (part 2 of 5)
Reaction: acetyl-CoA + H2O + acetoacetyl-CoA = (S)-3-hydroxy-3-methylglutaryl-CoA + CoA

Substrates and products:
- absolutely specific for acetyl-CoA and acetoacetyl-CoA in the reaction, neither propionyl- nor butyryl-CoA can replace acetyl-CoA, no reaction observed when 3-oxohexanoyl-CoA is substituted for acetoacetyl-CoA; Saccharomyces cerevisiae [Middleton 1972a]
- absolutely specific for the acyl-moiety of both its substrates, neither propionyl- nor butyryl CoA can replace acetyl-CoA; Saccharomyces cerevisiae [Middleton 1975]
- acetyl-CoA analogues can act as substrates, acetoacyl-analogues are no substrates; Saccharomyces cerevisiae [Middleton 1972b]
- acetyl-CoA homologues do not act as substrates; Saccharomyces cerevisiae [Middleton 1972a]
- cholesterol feeding causes a significant reduction in the HMG-CoA synthase activity of the cytosolic fraction of liver; Gallus gallus [Clinkenbeard 1975b]
- feeding cholestyramine to rats causes a 2.6fold increase in the cytosolic activities of the synthase in liver; Rattus norvegicus [Clinkenbeard 1975b]
- first organism known to have 2 functional cytosolic HMG-CoA synthases; Blattella germanica [Cabano 1997, Casals 2001]
- reaction is stereospecific and associated with an intramolecular hydrogen isotope effect, condensation proceeds with inversion of configuration at the methyl group; Rattus norvegicus [Cornforth 1974]
- the enzyme catalyzes a three-step ping-pong reaction involving an acylation, a condensation, and a hydrolysis; Homo sapiens [Shafqat 2010]
- 3-oxobutyryl-CoA + acetoacetyl-CoA + H2O -> 3-hydroxy-3-methyl-5-oxoheptanedioyl-CoA + CoA; Gallus gallus [Miziorko 1988, Misra 1996]
- acetyl-3'-dephospho-CoA + acetoacetyl-CoA + H2O -> 3-hydroxy-3-methylglutaryl-CoA + 3'-dephospho-CoA; Saccharomyces cerevisiae, Gallus gallus [Middleton 1975, Miziorko 1988]
- acetyl-CoA + 3'-dephospho-CoA + H2O -> acetyldephospho-CoA + CoA; Gallus gallus [Clinkenbeard 1975a, Miziorko 1975]
- acetyl-CoA + acetoacetyl-ACP + H2O -> 3-hydroxy-3-methylglutaryl-ACP; Saccharomyces cerevisiae [Middleton 1975]
- acetyl-CoA + acetoacetyl-CoA + H2O -> (S)-3-hydroxy-3-methylglutaryl-CoA + CoA; Saccharomyces cerevisiae, Gallus gallus, Meleagris gallopavo, Rattus norvegicus, Columba livia, Bos taurus, Arabidopsis thaliana, Blattella germanica, Sus scrofa, Brassica juncea, Staphylococcus aureus, Hevea brasiliensis, Enterococcus faecalis, Homo sapiens [Middleton 1972b, Allred 1973, Clinkenbeard 1975b, Reed 1975a, Reed 1975b, Page 1978, Menahan 1981, Lowe 1985a, Greenspan 1987, Misra 1995, Montamat 1995, Cabano 1997, Vinarov 2000, Casals 2001, Sutherlin 2002, Misra 2003, Nagegowda 2004, Campobasso 2004, Alex 2000, Sirinupong 2005, Skaff 2012, Shafqat 2010, Puisac 2012, Wang 2012]
- acetyl-CoA + acetoacetyl-CoA + H2O => (S)-3-hydroxy-3-methylglutaryl-CoA + CoA; Saccharomyces cerevisiae, Gallus gallus, Homo sapiens, Enterococcus faecalis [Middleton 1972a, Clinkenbeard 1975a, Chun 2000a, Sutherlin 2002]
- acetyl-CoA + cysteamine + H2O -> ? + CoA; Gallus gallus [Miziorko 1975]
- acetyl-CoA + H2O + acetoacetyl-CoA -> (S)-3-hydroxy-3-methylglutaryl-CoA + CoA; Haloferax volcanii, Haloferax volcanii DSM 3757, Pyrococcus furiosus, Matricaria chamomilla [VanNice 2013, Tachibana 1998, Tao 2016]
- acetyl-CoA + H2O -> acetate + CoA; Gallus gallus [Miziorko 1975, Chun 2000a, Misra 2003]
- acetyl-CoA + H2O -> acetate + CoA (in absence of co-substrate enzyme hydrolyzes acetyl-CoA); Gallus gallus [Misra 1993]
- acetyl-CoA + N-acetyl-S-acetoacetylcysteamine + H2O -> ? + CoA; Gallus gallus [Miziorko 1988]
- acetylglutathione + acetoacetyl-CoA + H2O -> ?; Saccharomyces cerevisiae [Middleton 1975]
- acetylpantetheine + acetoacetyl-CoA + H2O -> 3-hydroxy-3-methylglutaryl-CoA + pantetheine; Saccharomyces cerevisiae [Middleton 1975]
- H2O + acetyl-CoA + S-(3-oxobutyl)-CoA <=> CoA + S-(4-carboxy-3-hydroxy-isoamyl)-CoA; Gallus gallus [Miziorko 1988, Misra 1996]

Cofactors:
- CoA; Homo sapiens, Rattus norvegicus, Mus musculus [Andrew Skaff 2010, Yi 2010, Andringa 2008]

Metals and ions:
- no stimulation by Mg2+, Mn2+, Zn2+ and Co2+; Brassica juncea [Nagegowda 2004]
- KCl (optimal concentration); Haloferax volcanii [VanNice 2013]
- Mg2+ (activity of the recombinant cytosolic isozyme ist stimulated by); Gallus gallus [Misra 1993]
- Mg2+ (cytoplasmic enzyme); Gallus gallus [Clinkenbeard 1975b, Reed 1975a]
- Mn2+ (increases acetoacetate synthesis activity); Gallus gallus [Allred 1973]

Activators (+):
- chloride; Saccharomyces cerevisiae [Miziorko 1975]
- dithioerythritol (5 mM, activates); Brassica juncea [Nagegowda 2004]
- MgCl2; Gallus gallus [Sutherlin 2002]
- MgCl2 (optimal activity in 2.0 mM); Enterococcus faecalis [Sutherlin 2002]
- MgCl2 (small activating effect on synthases II and III); Gallus gallus [Clinkenbeard 1975b]
- potassium phosphate; Saccharomyces cerevisiae [Miziorko 1975]
- Sodium phosphate; Saccharomyces cerevisiae [Miziorko 1975]
- sulfate; Saccharomyces cerevisiae [Miziorko 1975]

Inhibitors (-):
- desulfo-CoA protects against bromoacetyl-CoA inhibition, but not against p-chloromercuribenzoate and N-ethylmaleimide; Saccharomyces cerevisiae [Middleton 1972b]
- insensitive to feedback substrate inhibition by acetoacetyl-CoA; Haloferax volcanii [VanNice 2013]
- (E,E)-11-(3-hydroxymethyl-4-oxo-2-oxytanyl)-3,5,7-trimethyl-2,4-undecadienoic acid (i.e. F-244); Brassica juncea [Pojer 2006]
- (E,E)-11-[3-(hydroxymethyl)-4-oxo-2-oxytanyl]-3,5,7-trimethyl-2,4-undecadienenoic acid; Homo sapiens, Rattus norvegicus [Greenspan 1987, Greenspan 1993]
- (S)-3-hydroxy-3-methylglutaryl-CoA; Brassica juncea [Nagegowda 2004]
- 1-ethyl-3-(3-dimethylaminopropyl)carbodiimide; Gallus gallus, Homo sapiens, Saccharomyces cerevisiae [Chun 2000a]
- 2-benzyl-9-(3,6-dioxocyclohexa-1,4-dienyl)-2,3,7,8-tetrahydro-6H-pyrido[1,2-a]pyrazine-1,4-dione; Homo sapiens [Andrew Skaff 2010]
- 3,3-dimethylglutaryl-CoA; Saccharomyces cerevisiae [Middleton 1972a]
- 3-carboxy-2,2,5,5,-tetramethyl-1-pyrrolidinyloxyl-CoA; Gallus gallus [Miziorko 1988, Misra 1996, Chun 2000b]
- 3-carboxypropionyl-CoA; Bos taurus [Lowe 1985b]
- 3-chloropropionyl-CoA; Gallus gallus, Homo sapiens [Miziorko 1985, Chun 2000b, Andrew Skaff 2010]
- 3-hydroxy-3-methylglutaryl-CoA; Homo sapiens [Andrew Skaff 2010]
- 3-oxohexanoyl-CoA; Saccharomyces cerevisiae [Middleton 1972a]
- 5,5'-dithiobis(2-nitrobenzoate); Saccharomyces cerevisiae [Clinkenbeard 1975a]
- 5,5'-dithiobis(2-nitrobenzoate) (Ellman's reagent); Gallus gallus [Clinkenbeard 1975a]
- 5,5'-dithiobis(2-nitrobenzoate) (residual activity 51%); Saccharomyces cerevisiae [Middleton 1972b]
- acetoacetyl-CoA; Gallus gallus, Saccharomyces cerevisiae, Rattus norvegicus, Homo sapiens, Blattella germanica, Bos taurus [Clinkenbeard 1975a, Clinkenbeard 1975b, Middleton 1975, Miziorko 1975, Reed 1975a, Reed 1975b, Page 1978, Lowe 1985a, Miziorko 1988, Rokosz 1994, Cabano 1997]
- acetoacetyl-CoA (competitive inhibition); Bos taurus [Lowe 1985a]
- acetoacetyl-CoA (inhibition of wild-type enzyme, no inhibition of mutant enzyme H188N and H188N/S259A); Brassica juncea [Nagegowda 2004]
- acetoacetyl-CoA (potent inhibitor of the overall reaction); Enterococcus faecalis [Steussy 2005]
- acetoacetyl-CoA (substrate inhibition); Saccharomyces cerevisiae, Gallus gallus, Rattus norvegicus, Brassica juncea [Middleton 1972a, Menahan 1981, Wang 2012]
- acetyloxy(phenyl)mercury (phenyl mercuric acetate); Homo sapiens [Andrew Skaff 2010]
- arsenite (in presence of CoA, residual activity 25%); Saccharomyces cerevisiae [Middleton 1972b]
- bromoacetyl-CoA; Saccharomyces cerevisiae [Middleton 1972b]
- butyryl-CoA; Saccharomyces cerevisiae [Middleton 1972a]
- Cd2+; Saccharomyces cerevisiae [Middleton 1975]
- CdSO4 (residual activity 9%); Saccharomyces cerevisiae [Middleton 1972b]
- Co2+; Brassica juncea [Nagegowda 2004]
- CoA; Saccharomyces cerevisiae, Bos taurus, Brassica juncea [Middleton 1972a, Middleton 1975, Page 1978, Lowe 1985a, Nagegowda 2004]
- CoA (mixed product inhibition); Bos taurus [Lowe 1985a]
- Cu2+; Gallus gallus [Allred 1973]
- decanoyl-CoA; Saccharomyces cerevisiae [Middleton 1972a]
- desulfo-CoA; Saccharomyces cerevisiae [Middleton 1972a]
- diethylcarbamothioylsulfanyl N,N-diethylcarbamodithioate (disulfiram); Homo sapiens [Andrew Skaff 2010]
- DL-3-hydroxy-3-methylglutaryl-CoA; Gallus gallus, Saccharomyces cerevisiae [Lowe 1985a]
- DL-3-hydroxy-3-methylglutaryl-CoA (competitive inhibition); Gallus gallus [Miziorko 1988]
- DL-3-hydroxy-3-methylglutaryl-CoA (mixed product inhibition); Bos taurus [Lowe 1985a]
- DL-3-hydroxy-3-methylglutaryl-CoA (product inhibition); Gallus gallus [Miziorko 1985]
- DL-3-hydroxy-3-methylglutaryl-CoA (uncompetitive inhibition); Saccharomyces cerevisiae [Middleton 1972a]
- DL-3-methylglutaryl-CoA; Saccharomyces cerevisiae [Middleton 1972a]
- F-244; Arabidopsis thaliana, Brassica juncea, Camptotheca acuminata, Catharanthus roseus, Gallus gallus, Hevea brasiliensis, Homo sapiens, Melampsora larici-populina, Mesocricetus auratus, Pinus sylvestris, Populus trichocarpa x Populus deltoides, Rattus norvegicus, Salvia miltiorrhiza, Solanum lycopersicum, Sus scrofa, Taxus x media [Liao 2014a]
- F-244 (IC50: 35 nM); Brassica juncea [Nagegowda 2004]
- F244; Brassica juncea [Alex 2000]
- glutaryl-CoA; Saccharomyces cerevisiae [Middleton 1972a]
- heptanoyl-CoA; Saccharomyces cerevisiae [Middleton 1972a]
- hexanoyl-CoA; Saccharomyces cerevisiae [Middleton 1972a]
- hymeglusin; Rattus norvegicus, Homo sapiens, Haloferax volcanii [Tomoda 2004, Andrew Skaff 2010, VanNice 2013]
- hymeglusin (IC50: 0.00032 mM, inhibitor binds to the thiol residue of Cys); Cricetinae [Tomoda 2004]
- hymeglusin (i.e. (2E,4E,7R)-11-[(2R,3R)-3-(hydroxymethyl)-4-oxooxetan-2-yl]-3,5,7-trimethylundeca-2,4-dienoic acid, time-dependent loss of activity is observed with more than 95% inhibition achieved at extended incubation times (10 min at 75-600 nM)); Enterococcus faecalis [Skaff 2012]
- iodoacetamide; Saccharomyces cerevisiae [Middleton 1975]
- iodoacetamide (residual activity 84%); Saccharomyces cerevisiae [Middleton 1972b]
- iodoacetate; Saccharomyces cerevisiae [Middleton 1975]
- L-659,699; Rattus norvegicus [Rokosz 1994]
- L-659,699 (antibiotic 1233A); Rattus norvegicus [Mayer 1990]
- L-659,699 (potent inhibitor of the recombinant enzyme); Homo sapiens [Rokosz 1994]
- Lifibrol; Gallus gallus, Homo sapiens [Scharnagl 1995]
- methanol; Haloferax volcanii [VanNice 2013]
- Mg2+ (mitochondrial enzyme); Gallus gallus [Clinkenbeard 1975b, Reed 1975a, Misra 1993]
- MgCl2 (mitochondrial enzyme); Rattus norvegicus [Clinkenbeard 1975b]
- MgCl2 (synthase I); Gallus gallus [Clinkenbeard 1975b]
- Mn2+; Brassica juncea [Nagegowda 2004]
- N-ethylmaleimide; Saccharomyces cerevisiae [Middleton 1975]
- N-ethylmaleimide (residual activity 46%); Saccharomyces cerevisiae [Middleton 1972b]
- NaAsO2 (residual activity 90%); Saccharomyces cerevisiae [Middleton 1972b]
- nonanoyl-CoA; Saccharomyces cerevisiae [Middleton 1972a]
- octanoyl-CoA; Saccharomyces cerevisiae [Middleton 1972a]
- p-chloromercuribenzoate; Gallus gallus, Saccharomyces cerevisiae [Clinkenbeard 1975a, Middleton 1975]
- p-chloromercuribenzoate (residual activity 16%); Saccharomyces cerevisiae [Middleton 1972b]
- palmitoyl-CoA (mitochondrial synthase); Gallus gallus [Reed 1975a]
- phenyl arsenious oxide (in presence of CoA, residual activity 41%; residual activity 75%); Saccharomyces cerevisiae [Middleton 1972b]
- propionyl-CoA; Saccharomyces cerevisiae [Middleton 1972a]
- succinyl-CoA; Bos taurus [Lowe 1985b]
- succinyl-CoA (mitochondrial synthase, 50% inhibition); Gallus gallus [Reed 1975a]
- Zn2+; Gallus gallus, Brassica juncea [Allred 1973, Nagegowda 2004]

Ki:
- 0.0000537 mM for L-659,699; Homo sapiens [Rokosz 1994]
- 0.0005 mM for palmityl-CoA; Gallus gallus [Reed 1975a]
- 0.00057 mM for hymeglusin (18°C, pH 8); Haloferax volcanii [VanNice 2013]
- 0.0011 mM for 3-hydroxy-3-methylglutaryl-CoA (comparison of kinetic parameters measured in spectrophotometric cuvette and microplate format assays, DELTA A300 nm standard assay); Homo sapiens [Andrew Skaff 2010]
- 0.00126 mM for acetoacetyl-CoA; Blattella germanica [Cabano 1997]
- 0.0015 mM for 3-hydroxy-3-methylglutaryl-CoA (comparison of kinetic parameters measured in spectrophotometric cuvette and microplate format assays, DELTA A412 nm standard assay); Homo sapiens [Andrew Skaff 2010]
- 0.0027 mM for decanoyl-CoA (pH 8.0); Saccharomyces cerevisiae [Middleton 1972a]
- 0.0031 mM for 3-hydroxy-3-methylglutaryl-CoA (comparison of kinetic parameters measured in spectrophotometric cuvette and microplate format assays, DELTA A412 nm microplate assay); Homo sapiens [Andrew Skaff 2010]
- 0.0035 mM for acetoacetyl-CoA; Bos taurus [Lowe 1985a, Cabano 1997]
- 0.004 mM for nonanoyl-CoA (pH 8.0); Saccharomyces cerevisiae [Middleton 1972a]
- 0.005 mM for propionyl-CoA (pH 8.0); Saccharomyces cerevisiae [Middleton 1972a]
- 0.006-0.01 mM for acetoacetyl-CoA; Gallus gallus [Menahan 1981]
- 0.0071 mM for 3-oxohexanoyl-CoA (pH 8.0); Saccharomyces cerevisiae [Middleton 1972a]
- 0.008 mM for acetoacetyl-CoA; Saccharomyces cerevisiae [Miziorko 1975]
- 0.008 mM for acetoacetyl-CoA (pH 8.0); Saccharomyces cerevisiae [Middleton 1972a]
- 0.0081 mM for octanoyl-CoA (pH 8.0); Saccharomyces cerevisiae [Middleton 1972a]
- 0.009 mM for (S)-3-hydroxy-3-methylglutaryl-CoA (pH 7.5, 30°C, wild-type enzyme); Brassica juncea [Nagegowda 2004]
- 0.01 mM for acetoacetyl-CoA; Gallus gallus [Miziorko 1988]
- 0.012 mM for acetoacetyl-CoA; Gallus gallus, Homo sapiens [Page 1978, Rokosz 1994]
- 0.012 mM for DL-3-hydroxy-3-methylglutaryl-CoA; Gallus gallus [Miziorko 1985, Miziorko 1988]
- 0.0123 mM for heptanoyl-CoA (pH 8.0); Saccharomyces cerevisiae [Middleton 1972a]
- 0.013 mM for DL-3-hydroxy-3-methylglutaryl-CoA (pH 8.0, competitive inhibition, substrate acetyl-CoA); Saccharomyces cerevisiae [Middleton 1972a]
- 0.014 mM for 3-oxohexanoyl-CoA (pH 8.0, mixed inhibition, substrate acetoacetyl-CoA); Saccharomyces cerevisiae [Middleton 1972a]
- 0.015 mM for 3-chloropropionyl-CoA; Gallus gallus [Miziorko 1985]
- 0.02 mM for acetoacetyl-CoA (pH 8.9); Saccharomyces cerevisiae [Middleton 1972a, Middleton 1975]
- 0.022 mM for hexanoyl-CoA (pH 8.0); Saccharomyces cerevisiae [Middleton 1972a]
- 0.028 mM for acetoacetyl-CoA (pH 7.5, 30°C, mutant enzyme S359A); Brassica juncea [Nagegowda 2004]
- 0.03 mM for desulfo-CoA (pH 8.0); Saccharomyces cerevisiae [Middleton 1972a]
- 0.033 mM for butyryl-CoA (pH 8.0); Saccharomyces cerevisiae [Middleton 1972a]
- 0.034 mM for (S)-3-hydroxy-3-methylglutaryl-CoA (pH 7.5, 30°C, mutant enzyme H188N); Brassica juncea [Nagegowda 2004]
- 0.038 mM for acetoacetyl-CoA (pH 7.5, 30°C, wild-type enzyme); Brassica juncea [Nagegowda 2004]
- 0.038 mM for CoA (pH 8.0, mixed inhibition, substrate acetyl-CoA); Saccharomyces cerevisiae [Middleton 1972a]
- 0.0389 mM for (S)-3-hydroxy-3-methylglutaryl-CoA (pH 7.5, 30°C, mutant enzyme H188N/S359A); Brassica juncea [Nagegowda 2004]
- 0.039 mM for acetoacetyl-CoA (pH 7.5, 30°C, mutant enzyme C212S); Brassica juncea [Nagegowda 2004]
- 0.046 mM for acetoacetyl-CoA (pH 7.5, 30°C, mutant enzyme S89A); Brassica juncea [Nagegowda 2004]
- 0.06 mM for CoA (pH 8.0, mixed inhibition, substrate acetoacetyl-CoA); Saccharomyces cerevisiae [Middleton 1972a]
- 0.07 mM for desulfo-CoA (pH 8.0, mixed inhibition, substrate acetoacetyl-CoA); Saccharomyces cerevisiae [Middleton 1972a]
- 0.08 mM for CoA (pH 7.5, 30°C, wild-type enzyme); Brassica juncea [Nagegowda 2004]
- 0.091 mM for acetoacetyl-CoA (pH 7.5, 30°C, mutant enzyme N115A); Brassica juncea [Nagegowda 2004]
- 0.1 mM for DL-3-methylglutaryl-CoA (pH 8.0); Saccharomyces cerevisiae [Middleton 1972a]
- 0.11 mM for glutaryl-CoA (pH 8.0); Saccharomyces cerevisiae [Middleton 1972a]
- 0.12 mM for 3,3-dimethylglutaryl-CoA (pH 8.0); Saccharomyces cerevisiae [Middleton 1972a]
- 0.199 mM for acetoacetyl-CoA (pH 7.5, 30°C, mutant enzyme S356A); Brassica juncea [Nagegowda 2004]
- 0.242 mM for acetoacetyl-CoA (pH 7.5, 30°C, mutant enzyme R157A); Brassica juncea [Nagegowda 2004]
- 0.7 mM for hymeglusin (in 100 mM Tris-HCl (pH 8.0), at 18°C); Enterococcus faecalis [Skaff 2012]

IC50:
- 0.000035 mM for F-244 (IC50: 35 nM); Brassica juncea [Nagegowda 2004]
- 0.00032 mM for hymeglusin (IC50: 0.00032 mM, inhibitor binds to the thiol residue of Cys); Cricetinae [Tomoda 2004]

KM:
- 0.0001 mM for acetoacetyl-CoA; Saccharomyces cerevisiae [Cabano 1997]
- 0.00035 mM for acetoacetyl-CoA; Gallus gallus [Menahan 1981, Miziorko 1988]
- 0.0004 mM for acetoacetyl-CoA (pH 8.0); Saccharomyces cerevisiae [Middleton 1972a]
- 0.00055 mM for acetoacetyl-CoA (mutant H197N); Gallus gallus [Misra 1996]
- 0.00062 mM for acetoacetyl-CoA (mutant H436N); Gallus gallus [Misra 1996]
- 0.00085 mM for acetoacetyl-CoA; Gallus gallus [Misra 1996]
- 0.00119 mM for acetoacetyl-CoA; Gallus gallus [Chun 2000a]
- 0.0012 mM for acetoacetyl-CoA; Gallus gallus [Chun 2000b, Sutherlin 2002]
- 0.0014 mM for acetoacetyl-CoA (pH 8.0, 30°C); Haloferax volcanii [VanNice 2013]
- 0.0015 mM for acetyl-CoA; Blattella germanica [Sutherlin 2002]
- 0.002 mM for acetoacetyl-CoA (cytoplasmic isozymes I-IV); Gallus gallus [Clinkenbeard 1975b]
- 0.0029 mM for acetoacetyl-CoA (pH 7.5, 30°C, mutant enzyme H188N/S359A); Brassica juncea [Nagegowda 2004]
- 0.003 mM for acetoacetyl-CoA (pH 8.9); Saccharomyces cerevisiae [Middleton 1975]
- 0.0032 mM for acetoacetyl-CoA (pH 8.9); Saccharomyces cerevisiae [Middleton 1972a]
- 0.005 mM for acetoacetyl-CoA; Gallus gallus [Reed 1975a, Misra 2003]
- 0.0078 mM for acetyl-CoA (mutant D159A); Gallus gallus [Chun 2000a]
- 0.0081 mM for acetyl-CoA (mutant D159A, acetyl-S-enzyme formation); Gallus gallus [Chun 2000a]
- 0.009 mM for acetyl-CoA (absence of acetoacetyl-CoA, hydrolysis reaction); Rattus norvegicus [Menahan 1981]
- 0.01 mM for acetoacetyl-CoA; Enterococcus faecalis [Sutherlin 2002]
- 0.011 mM for acetyl-CoA (acetyl-CoA hydrolysis, wild-type); Gallus gallus [Chun 2000b]
- 0.012 mM for acetoacetyl-CoA; Gallus gallus [Chun 2000b]
- 0.012 mM for acetoacetyl-CoA (pH 7.5, 30°C, mutant enzyme H188N); Brassica juncea [Nagegowda 2004]
- 0.012 mM for acetoacetyl-CoA (recombinant enzyme, hydrolase reaction); Gallus gallus [Misra 1993]
- 0.014 mM for acetyl-CoA; Saccharomyces cerevisiae [Middleton 1975, Cabano 1997]
- 0.014 mM for acetyl-CoA (acetyl-CoA hydrolysis, mutant E95A); Gallus gallus [Chun 2000b]
- 0.014 mM for acetyl-CoA (pH 8.0); Saccharomyces cerevisiae [Middleton 1972a]
- 0.014 mM for acetyl-CoA (wild-type, acetyl-CoA hydrolysis); Gallus gallus [Misra 1993, Chun 2000a]
- 0.015 mM for acetyl-CoA (acetyl-CoA hydrolysis); Gallus gallus [Misra 1996]
- 0.0152 mM for acetyl-CoA; Blattella germanica [Cabano 1997]
- 0.018 mM for acetyl-CoA; Saccharomyces cerevisiae [Middleton 1975]
- 0.018 mM for acetyl-CoA (pH 7.5, 30°C, mutant enzyme S89A); Brassica juncea [Nagegowda 2004]
- 0.018 mM for acetyl-CoA (pH 8.9); Saccharomyces cerevisiae [Middleton 1972a]
- 0.019 mM for S-(3-oxobutyl)-CoA; Gallus gallus [Miziorko 1988]
- 0.021 mM for S-(3-oxobutyl)-CoA; Gallus gallus [Misra 1996]
- 0.0227 mM for acetyl-CoA (wild-type, acetyl-S-enzyme formation); Gallus gallus [Chun 2000a]
- 0.024 mM for acetyl-CoA (pH 7.5, 30°C, mutant enzyme S359A); Brassica juncea [Nagegowda 2004]
- 0.026 mM for acetyl-CoA (pH 7.5, 30°C, mutant enzyme S356A); Brassica juncea [Nagegowda 2004]
- 0.027 mM for acetyl-CoA (pH 7.5, 30°C, mutant enzyme N115A); Brassica juncea [Nagegowda 2004]
- 0.028 mM for acetyl-CoA (mutant Y130F, hydrolysis partial reaction); Gallus gallus [Misra 2003]
- 0.029 mM for acetyl-CoA; Homo sapiens [Rokosz 1994]
- 0.029 mM for acetyl-CoA (pH 7.5, 30°C, mutant enzyme C212S); Brassica juncea [Nagegowda 2004]
- 0.033 mM for acetyl-CoA (mutant D159A, acetyl-CoA hydrolysis); Gallus gallus [Chun 2000a]
- 0.036 mM for acetyl-CoA (mutant H264A, acetyl-CoA hydrolysis); Gallus gallus [Misra 1996]
- 0.037 mM for acetyl-CoA (mutant D203A); Gallus gallus [Chun 2000a]
- 0.038 mM for acetyl-CoA (mutant H264N, acetyl-CoA hydrolysis); Gallus gallus [Misra 1996]
- 0.043 mM for acetyl-CoA (pH 7.5, 30°C, His6-BjHMGS1 wild-type enzyme); Brassica juncea [Nagegowda 2004]
- 0.049 mM for acetoacetyl-CoA (mutant D159A); Gallus gallus [Chun 2000a]
- 0.05 mM for acetyl-CoA (0.005 mM acetoacetyl-CoA); Gallus gallus [Reed 1975b]
- 0.05 mM for acetyl-CoA (pH 8.0, 30°C); Haloferax volcanii [VanNice 2013]
- 0.051 mM for acetyl-CoA; Bos taurus [Cabano 1997]
- 0.052 mM for acetyl-CoA (pH 7.5, 30°C, mutant enzyme R157A); Brassica juncea [Nagegowda 2004]
- 0.055 mM for acetyl-CoA (pH 7.5, 30°C, mutant enzyme H188N); Brassica juncea [Nagegowda 2004]
- 0.058 mM for acetoacetyl-CoA (mutant H264N); Gallus gallus [Misra 1996]
- 0.066 mM for acetoacetyl-CoA (mutant D99A); Gallus gallus [Chun 2000a]
- 0.073 mM for acetyl-CoA (comparison of kinetic parameters measured in spectrophotometric cuvette and microplate format assays, DELTA A412 nm standard assay); Homo sapiens [Andrew Skaff 2010]
- 0.076 mM for acetyl-CoA (comparison of kinetic parameters measured in spectrophotometric cuvette and microplate format assays, DELTA A300 nm standard assay); Homo sapiens [Andrew Skaff 2010]
- 0.084 mM for acetyl-CoA (comparison of kinetic parameters measured in spectrophotometric cuvette and microplate format assays, DELTA A412 nm microplate assay); Homo sapiens [Andrew Skaff 2010]
- 0.1 mM for acetyl-CoA; Gallus gallus [Page 1978, Miziorko 1988]
- 0.115 mM for acetoacetyl-CoA (mutant H264A); Gallus gallus [Misra 1996]
- 0.116 mM for S-(3-oxobutyl)-CoA (mutant H264A); Gallus gallus [Misra 1996]
- 0.118 mM for acetyl-CoA (mutant D64N); Gallus gallus [Chun 2000a]
- 0.12 mM for acetyl-CoA (pH 7.5, 30°C, mutant enzyme H188N/S359A); Brassica juncea [Nagegowda 2004]
- 0.122 mM for acetyl-CoA (mutant H264A); Gallus gallus [Misra 1996]
- 0.172 mM for acetyl-CoA (mutant H264N); Gallus gallus [Misra 1996]
- 0.189 mM for acetyl-CoA (mutant E63Q); Gallus gallus [Chun 2000a]
- 0.2 mM for acetyl-CoA; Diploptera punctata [Cabano 1997]
- 0.2 mM for acetyl-CoA (0.01 M acetoacetyl-CoA); Rattus norvegicus [Menahan 1981]
- 0.207 mM for acetyl-CoA (mutant D99A); Gallus gallus [Chun 2000a]
- 0.221 mM for acetyl-CoA (mutant H436N); Gallus gallus [Misra 1996]
- 0.27 mM for acetyl-CoA; Gallus gallus [Sutherlin 2002]
- 0.27 mM for acetyl-CoA (reombinant enzyme); Gallus gallus [Misra 1993]
- 0.274 mM for acetyl-CoA (mutant C59A); Gallus gallus [Misra 1995]
- 0.28 mM for acetyl-CoA (mutant C69A); Gallus gallus [Misra 1995]
- 0.29 mM for acetyl-CoA (synthase I); Gallus gallus [Clinkenbeard 1975b]
- 0.29 mM for acetyl-CoA (wild-type enzyme); Gallus gallus [Chun 2000a, Chun 2000b]
- 0.294 mM for acetyl-CoA; Gallus gallus [Misra 1996]
- 0.294 mM for acetyl-CoA (wild-type); Gallus gallus [Misra 1995]
- 0.3 mM for acetyl-CoA; Gallus gallus [Misra 1993, Cabano 1997]
- 0.3 mM for acetyl-CoA (0.1 mM acetoacetyl-CoA); Gallus gallus [Clinkenbeard 1975a]
- 0.307 mM for acetyl-CoA (mutant Y376F); Gallus gallus [Misra 2003]
- 0.31 mM for acetyl-CoA (synthases II and III); Gallus gallus [Clinkenbeard 1975b]
- 0.319 mM for acetyl-CoA (mutant D217A); Gallus gallus [Chun 2000a]
- 0.35 mM for acetyl-CoA; Enterococcus faecalis [Sutherlin 2002]
- 0.354 mM for acetyl-CoA (mutant E37Q); Gallus gallus [Chun 2000a]
- 0.355 mM for acetyl-CoA (mutant C232A); Gallus gallus [Misra 1995]
- 0.358 mM for acetyl-CoA (mutant D282A); Gallus gallus [Chun 2000a]
- 0.372 mM for acetyl-CoA (mutant E121A); Gallus gallus [Chun 2000a]
- 0.4 mM for acetyl-CoA; Locusta migratoria [Cabano 1997]
- 0.435 mM for acetyl-CoA (mutant C268A); Gallus gallus [Misra 1995]
- 0.44 mM for acetyl-CoA (mutant H197N); Gallus gallus [Misra 1996]
- 0.448 mM for acetyl-CoA (mutant D203A, acetyl-S-enzyme formation); Gallus gallus [Chun 2000a]
- 0.5 mM for acetyl-CoA (0.05 mM acetoacetyl-CoA); Gallus gallus [Reed 1975b]
- 0.53 mM for acetyl-CoA (wild-type enzyme); Hevea brasiliensis [Sirinupong 2005]
- 0.565 mM for acetyl-CoA (mutant Y130F); Gallus gallus [Misra 2003]
- 0.623 mM for acetyl-CoA (mutant D99A, acetyl-S-enzyme formation); Gallus gallus [Chun 2000a]
- 0.677 mM for acetyl-CoA (mutant D124A); Gallus gallus [Chun 2000a]
- 0.695 mM for acetyl-CoA; Sus scrofa [Barrero 2001]
- 0.811 mM for acetyl-CoA; Rattus norvegicus [Barrero 2001]
- 0.84 mM for acetyl-CoA (mutant enzyme N326A); Hevea brasiliensis [Sirinupong 2005]
- 0.9 mM for acetyl-CoA (mutant enzyme C117A); Hevea brasiliensis [Sirinupong 2005]
- 1 mM for acetyl-CoA (mitochondrial synthase); Gallus gallus [Clinkenbeard 1975b]
- 1.561 mM for acetyl-CoA (mutant C224A); Gallus gallus [Misra 1995]

Enzyme: EC 2.3.3.10: hydroxymethylglutaryl-CoA synthase.

References:
[Middleton 1972a] Middleton, B. The kinetic mechanism of 3-hydroxy-3-methylglutaryl-coenzyme a synthase from baker's yeast (1972), Biochem. J., 126, 35-47.
[Middleton 1972b] Middleton, B.; Tubbs, P.K. The purification and some properties of 3-hydroxy-3-methylglutaryl-coenzyme A synthase from baker's yeast (1972), Biochem. J., 126, 27-34.
[Allred 1973] Allred, J.B. Properties and subcellular distribution of enzymes required for acetoacetate biosynthesis in chicken liver (1973), Biochim. Biophys. Acta, 297, 22-30.
[Cornforth 1974] Cornforth, J.W.; Phillips, G.T. Substrate stereochemistry of 3-hydroxy-3-methylglutaryl-coenzyme A synthase (1974), Eur. J. Biochem., 42, 591-604.
[Clinkenbeard 1975a] Clinkenbeard, K.D.; Sugiyama, T.; Lane, M.D. Cytosolic 3-hydroxy-3-methylglutaryl-CoA synthase from chicken liver (1975), Methods Enzymol., 35 B, 160-167.
[Clinkenbeard 1975b] Clinkenbeard, K.D.; Sugiyama, T.; Reed, W.D.; Lane, M.D. Cyoplasmic 3-hydroxy-3-methylglutaryl coenzyme A synthase from liver (1975), J. Biol. Chem., 250, 3124-3135.
[Middleton 1975] Middleton, B.; Tubbs, P.K. 3-Hydroxy-3-methylglutaryl-CoA synthase from baker's yeast (1975), Methods Enzymol., 35 B, 173-177.
[Miziorko 1975] Miziorko, H.M.; Clinkenbeard, K.D.; Reed, W.D.; Lane, M.D. 3-Hydroxy-3-methylglutaryl coenzyme A synthase (1975), J. Biol. Chem., 250, 5768-5773.
[Reed 1975a] Reed, W.D.; Clinkenbeard, K.D.; Lane, M.D. Molecular and catalytic properties of mitochondrial (ketogenic) 3-hydroxy-3-methylglutaryl coenzyme A synthase of liver (1975), J. Biol. Chem., 250, 3117-3123.
[Reed 1975b] Reed, W.D.; Lane, M.D. Mitochondrial 3-hydroxy-3-methylglutaryl-CoA synthase from chicken liver (1975), Methods Enzymol., 35 B, 155-160.
[Page 1978] Page, M.A.; Tubbs, P.K. Some properties of 3-hydroxy-3-methylglutaryl-coenzyme A synthase from ox liver (1978), Biochem. J., 173, 925-928.
[Menahan 1981] Menahan, L.A.; Hron, W.T.; Hinkelman, D.G.; Miziorko, H.M. Interrelationships between 3-hydroxy-3-methylglutaryl-CoA synthase, aetoacetyl-CoA and ketogenesis (1981), Eur. J. Biochem., 119, 287-296.
[Lowe 1985a] Lowe, D.M.; Tubbs, P.K. 3-Hydroxy-3-methylglutaryl-coenzyme A synthase from ox liver (1985), Biochem. J., 227, 591-599.
[Lowe 1985b] Lowe, D.M.; Tubbs, P.K. Succinylation and inactivation of 3-hydroxy-3-methylglutaryl-CoA synthase by succinyl-CoA and its possible relevance to the control of ketogenesis (1985), Biochem. J., 232, 37-42.
[Miziorko 1985] Miziorko, H.M.; Behnke, C.E. Active-site directed inhibition of 3-hydroxy-3-methylglutaryl coenzyme A synthase by 3-chloropropionyl coenzyme A (1985), Biochemistry, 34, 3174-3179.
[Greenspan 1987] Greenspan, M.D.; Yudkovitz, J.B.; Lo, C.Y.L.; Chen, J.S.; Alberts, A.W.; Hunt, V.M.; Chang, M.N.; Yang, S.S.; Thompson, K.L.; Chiang, Y.C.P.; Chabala, J.C.; Monaghan, R.L.; Schwartz, R.L. Inhibition of hydroxymethylglutaryl-coenzyme A synthase by L659,699 (1987), Proc. Natl. Acad. Sci. USA, 84, 7488-7492.
[Miziorko 1988] Miziorko, H.M. 3-Hydroxy-3-methylglutaryl-CoA synthase from chicken liver (1988), Methods Enzymol., 110, 19-26.
[Mayer 1990] Mayer, R.J.; Louis-Flamberg, P.; Elliott, J.D.; Fisher, M.; Leber, J. Inhibition of 3-hydroxy-3-methylglutaryl coenzyme A synthase by antibiotic 1233A and other beta-lactones (1990), Biochem. Biophys. Res. Commun., 169, 610-616.
[Greenspan 1993] Greenspan, M.D.; Bull, H.B.; Yudkovitz, J.B.; Hanf, D.P.; Alberts, A.W. Inhibition of 3-hydroxy-3-methylglutaryl-CoA synthase and cholesterol biosynthesis by beta-lactone inhibitors and binding of these inhibitors to the enzyme (1993), Biochem. J., 289, 889-895.
[Misra 1993] Misra, I.; Narasimhan, C.; Miziorko, H.M. Avian 3-hydroxy-3-methylglutaryl-CoA synthase (1993), J. Biol. Chem., 268, 12129-12135.
[Rokosz 1994] Rokosz, L.L.; Boulton, D.A.; Butkiewicz, E.A.; Sanyal, G.; Cueto, M.A.; Lachance, P.A.; Hermes, J.D. Human cytoplasmic 3-hydroxy-3-methylglutaryl coenzyme A synthase: expression, purification, andcharacterization of recombinant wild-type and cys-129 mutant enzymes (1994), Arch. Biochem. Biophys., 312, 1-13.
[Misra 1995] Misra, I.; Charlier, H.A.; Miziorko, H.M. Avian cytosolic 3-hydroxy-3-methylglutaryl-CoA synthase. Evaluation of the role of cysteines in reaction chemistry (1995), Biochim. Biophys. Acta, 1247, 253-259.
[Montamat 1995] Montamat, F.; Guilloton, M.; Karst, F.; Delrot, S. Isolation and characterization of a cDNA encoding Arabidopsis thaliana 3-hydroxy-3-methylglutaryl-coenzyme A synthase (1995), Gene, 167, 197-201.
[Scharnagl 1995] Scharnagl, H.; März, W.; Schliack, M.; Löser, R.; Gross, W. A novel assay of cytosolic 3-hydroxy-3-methylglutaryl-coenzyme A synthase activity using reversed-phase ion-pair chromatography: demonstration that Lifibrol (K12.148) modulates the enzyme activity (1995), J. Lipid Res., 36, 622-627.
[Misra 1996] Misra, I.; Miziorko, H.M. Evidence for the interaction of avian 3-hydroxy-3-methylglutaryl-CoA synthase H264 with acetoacetyl-CoA (1996), Biochemistry, 35, 9610-9616.
[Cabano 1997] Cabano, J.; Buesa, C.; Hegardt, F.G.; Marrero, P.F. Catalytic properties of recombinant 3-hydroxy-3-methylglutaryl coenzyme A synthase-1 from Blattella germanica (1997), Insect Biochem. Mol. Biol., 27, 499-505.
[Chun 2000a] Chun, K.Y.; Vinarov, D.A.; Miziorko, H.M. 3-Hydroxy-3-methylglutaryl-CoA synthase: Participation of invariant acidic residues in formation of the acetyl-S-enzyme reaction intermediate (2000), Biochemistry, 39, 14670-14681.
[Chun 2000b] Chun, K.Y.; Vinarov, D.A.; Zajicek, J.; Miziorko, H.M. 3-hydroxy-3-methylglutaryl-CoA synthase. A role for glutamate 95 in general acid/base catalysis of C-C bond formation (2000), J. Biol. Chem., 275, 17946-17953.
[Vinarov 2000] Vinarov, D.A.; Miziorko, H.M. 3-Hydroxy-3-methylglutaryl-coenzyme A synthase reaction intermediates: Detection of a covalent tetrahedral adduct by differential isotope shift 13C nuclear magnetic resonance spectroscopy (2000), Biochemistry, 39, 3360-3368.
[Barrero 2001] Barrero, M.J.; Alho, C.S.; Ortiz, J.A.; Hegardt, F.G.; Haro, D.; Marrero, P.F. Low activity of mitochondrial HMG-CoA synthase in liver of starved pigletsis due to low levels of protein despite high mRNA levels (2001), Arch. Biochem. Biophys., 385, 364-371.
[Casals 2001] Casals, N.; Buesa, C.; Marrero, P.F.; Belles, X.; Hegardt, F.G. 3-Hydroxy-3-methylglutaryl coenzyme A synthase-1 of Blattella germanica has structural and functional features of an active retrogene (2001), Insect Biochem. Mol. Biol., 31, 425-433.
[Sutherlin 2002] Sutherlin, A.; Hedl, M.; Sanchez-Neri, B.; Burgner, J.W.; Stauffacher, C.V.; Rodwell, V.W. Enterococcus faecalis 3-hydroxy-3-methylglutaryl coenzyme A synthase, an enzyme of isopentenyl diphosphate biosynthesis (2002), J. Bacteriol., 184, 4065-4070.
[Misra 2003] Misra, I.; Wang, C.Z.; Miziorko, H.M. The influence of conserved aromatic residues in 3-hydroxy-3-methylglutaryl-CoA synthase (2003), J. Biol. Chem., 12, 12.
[Nagegowda 2004] Nagegowda, D.A.; Bach, T.J.; Chye, M.L. Brassica juncea 3-hydroxy-3-methylglutaryl (HMG)-CoA synthase 1: expression and characterization of recombinant wild-type and mutant enzymes (2004), Biochem. J., 383, 517-527.
[Tomoda 2004] Tomoda, H.; Ohbayashi, N.; Morikawa, Y.; Kumagai, H.; Omura, S. Binding site for fungal beta-lactone hymeglusin on cytosolic 3-hydroxy-3-methylglutaryl coenzyme A synthase (2004), Biochim. Biophys. Acta, 1636, 22-28.
[Campobasso 2004] Campobasso, N.; Patel, M.; Wilding, I.E.; Kallender, H.; Rosenberg, M.; Gwynn, M.N. Staphylococcus aureus 3-hydroxy-3-methylglutaryl-CoA synthase: crystal structure and mechanism (2004), J. Biol. Chem., 279, 44883-44888.
[Alex 2000] Alex, D.; Bach, T.J.; Chye, M.L. Expression of Brassica juncea 3-hydroxy-3-methylglutaryl CoA synthase is developmentally regulated and stress-responsive (2000), Plant J., 22, 415-426.
[Sirinupong 2005] Sirinupong, N.; Suwanmanee, P.; Doolittle, R.F.; Suvachitanont, W. Molecular cloning of a new cDNA and expression of 3-hydroxy-3-methylglutaryl-CoA synthase gene from Hevea brasiliensis (2005), Planta, 221, 502-512.
[Steussy 2005] Steussy, C.N.; Vartia, A.A.; Burgner, J.W.; Sutherlin, A.; Rodwell, V.W.; Stauffacher, C.V. X-ray crystal structures of HMG-CoA synthase from Enterococcus faecalis and a complex with its second substrate/inhibitor acetoacetyl-CoA (2005), Biochemistry, 44, 14256-14267.
[Pojer 2006] Pojer, F.; Ferrer, J.L.; Richard, S.B.; Nagegowda, D.A.; Chye, M.L.; Bach, T.J.; Noel, J.P. Structural basis for the design of potent and species-specific inhibitors of 3-hydroxy-3-methylglutaryl CoA synthases (2006), Proc. Natl. Acad. Sci. USA, 103, 11491-11496.
[Andrew Skaff 2010] Andrew Skaff, D.; Miziorko, H.M. A visible wavelength spectrophotometric assay suitable for high-throughput screening of 3-hydroxy-3-methylglutaryl-CoA synthase (2010), Anal. Biochem., 396, 96-102.
[Yi 2010] Yi, W.; Fu, P.; Fan, Z.; Aso, H.; Tian, C.; Meng, Y.; Liu, J.; Yamori, Y.; Nara, Y.; Ying, C. Mitochondrial HMG-CoA synthase partially contributes to antioxidant protection in the kidney of stroke-prone spontaneously hypertensive rats (2010), Nutrition, 26, 1176-1180.
[Andringa 2008] Andringa, K.K.; Bajt, M.L.; Jaeschke, H.; Bailey, S.M. Mitochondrial protein thiol modifications in acetaminophen hepatotoxicity: effect on HMG-CoA synthase (2008), Toxicol. Lett., 177, 188-197.
[Skaff 2012] Skaff, D.A.; Ramyar, K.X.; McWhorter, W.J.; Barta, M.L.; Geisbrecht, B.V.; Miziorko, H.M. Biochemical and structural basis for inhibition of Enterococcus faecalis hydroxymethylglutaryl-CoA synthase, mvaS, by hymeglusin (2012), Biochemistry, 51, 4713-4722.
[Shafqat 2010] Shafqat, N.; Turnbull, A.; Zschocke, J.; Oppermann, U.; Yue, W.W. Crystal structures of human HMG-CoA synthase isoforms provide insights into inherited ketogenesis disorders and inhibitor design (2010), J. Mol. Biol., 398, 497-506.
[Puisac 2012] Puisac, B.; Ramos, M.; Arnedo, M.; Menao, S.; Gil-Rodriguez, M.C.; Teresa-Rodrigo, M.E.; Pie, A.; de Karam, J.C.; Wesselink, J.J.; Gimenez, I.; Ramos, F.J.; Casals, N.; Gomez-Puertas, P.; Hegardt, F.G.; Pie, J. Characterization of splice variants of the genes encoding human mitochondrial HMG-CoA lyase and HMG-CoA synthase, the main enzymes of the ketogenesis pathway (2012), Mol. Biol. Rep., 39, 4777-4785.
[Wang 2012] Wang, H.; Nagegowda, D.A.; Rawat, R.; Bouvier-Nave, P.; Guo, D.; Bach, T.J.; Chye, M.L. Overexpression of Brassica juncea wild-type and mutant HMG-CoA synthase 1 in Arabidopsis up-regulates genes in sterol biosynthesis and enhances sterol production and stress tolerance (2012), Plant Biotechnol. J., 10, 31-42.
[VanNice 2013] VanNice, J.C.; Skaff, D.A.; Wyckoff, G.J.; Miziorko, H.M. Expression in Haloferax volcanii of 3-hydroxy-3-methylglutaryl coenzyme A synthase facilitates isolation and characterization of the active form of a key enzyme required for polyisoprenoid cell membrane biosynthesis in halophilic archaea (2013), J. Bacteriol., 195, 3854-3862.
[Liao 2014a] Liao, P.; Wang, H.; Hemmerlin, A.; Nagegowda, D.A.; Bach, T.J.; Wang, M.; Chye, M.L. Past achievements, current status and future perspectives of studies on 3-hydroxy-3-methylglutaryl-CoA synthase (HMGS) in the mevalonate (MVA) pathway (2014), Plant Cell Rep., 33, 1005-1022.
[Tachibana 1998] Tachibana, A.; Yano, Y.; Otani, S.; Taniguchi, M. Non-radiochemical 3-hydroxy-3-methylglutaryl-coenzyme a synthase assay by reversed-phase HPLC without using ion-pair reagent (1998), J. Ferment. Bioeng., 86, 523-526 .
[Tao 2016] Tao, T.; Chen, Q.; Meng, X.; Yan, J.; Xu, F.; Chang, J. Molecular cloning, characterization, and functional analysis of a gene encoding 3-hydroxy-3-methylglutaryl-coenzyme A synthase from Matricaria chamomilla (2016), Genes Genomics, 38, 1179-1187 .